A biosynthetic gene cluster
Organism: Brevibacillus brevis (NCBI taxon 1393)
Biosynthetic class: NRPS, Type I
Locus: NZ_BDFB01000007.1, positions 356897-379176
Annotation: completeness unknown, quality questionable.

Genes, in cluster order
- BGP74_RS13415 (WP_069848004.1; 1601 aa, - strand): non-ribosomal peptide synthetase. predicted role: biosynthetic; domain order Heterocyclization - AMP-binding - PCP
- BGP74_RS13420 (WP_069848006.1; 775 aa, - strand): bifunctional Gfo/Idh/MocA family oxidoreductase/class I SAM-dependent methyltransferase. domain order cMT
- BGP74_RS13425 (WP_069848008.1; 371 aa, - strand): saccharopine dehydrogenase NADP-binding domain-containing protein
- BGP74_RS13430 (WP_069848010.1; 3024 aa, - strand): non-ribosomal peptide synthetase. predicted role: biosynthetic; domain order PP-binding - Heterocyclization - AMP-binding - cMT - PCP - Heterocyclization - AMP-binding - cMT - PCP
- BGP74_RS13435 (WP_069848012.1; 986 aa, - strand): salicylate synthase. predicted role: biosynthetic; domain order AMP-binding; EC 4.2.99.21
- BGP74_RS13440 (WP_069848014.1; 244 aa, - strand): 4'-phosphopantetheinyl transferase superfamily protein. predicted role: biosynthetic, additional; domain order ACPS
- BGP74_RS13445 (WP_069848016.1; 259 aa, - strand): thioesterase II family protein. predicted role: biosynthetic, additional; domain order Thioesterase

References: doi:10.1016/j.genrep.2016.10.006

This cluster makes ulbactin F, ulbactin G (MIBiG BGC0002472).

Compounds
- ulbactin F: SMILES CN1[C@H]2CS[C@@H]1[C@H]3CS[C@@H](N3C2=O)[C@H]4CSC(=N4)C5=CC=CC=C5O; database ids npatlas:NPA001813
- ulbactin G: SMILES CN1[C@H]2CS[C@@H]1[C@H]3CS[C@H](N3C2=O)[C@H]4CSC(=N4)C5=CC=CC=C5O; database ids npatlas:NPA008909